EC 3.2.1.15: polygalacturonase (BRENDA) (part 1 of 10)
Reaction: Random hydrolysis of (1->4)-alpha-D-galactosiduronic linkages in pectate and other galacturonans
Class: Hydrolases > Glycosylases > Glycosidases, i.e. enzymes that hydrolyse O- and S-glycosyl compounds
Synonyms: ADPG1, ADPG2, Aj-PGase, alkaline endo-PG, ARABIDOPSIS DEHISCENCE ZONE POLYGALACTURONASE1, At1g48100, BcPeh28A, CluPG1, D-galacturonase, endo PG, endo-D-galacturonanase, endo-D-galacturonase, endo-PG, endo-PG I, endo-polygalacturonase, endo-polygalacturonase A, endo-polygalacturonase C, endo-polygalacturonase I, endo-polygalacturonase II, endo-polygalacturonase-3, endogalacturonase, endopectinase, endoPG, EndoPG I, endoPG II, endopolygalacturonase, endopolygalacturonase I, endopolygalacturonases, endopolygalacturonate lyase, EPG, Epg1-2p, Exo-PG, exo-polygalacturonase, FgPG, FpPG, liquifying polygalacturonase, LLP-A1.1 protein, LLP-PG, Magnaporthe oryzae density dependent germination regulator, male fertility 9, MDG1, MF9, More, MpPG2, non-acidic polygalacturonase, OGH, oligogalacturonate hydrolase, P1/P3, P2C, pectate hydrolase, pectic depolymerase, pectic hydrolase, pectin depolymerase, pectin hydrolase, pectin polygalacturonase, pectinase, pectinase SS, pectolase, pectozyme, Peh28A, PehA, PehB, PG, PG II, PG-2A, PG-3, PG1, PG2, PG3, PG4, PG5, PG6, PGA, PGase, PGase SM, PGC, PGI, PGII, PGIP, PGL, Pgu1, phylendonase, poly [1, 4-alpha-D-galacturonide] glycano-hydrolase, poly-alpha-1,4-galacturonide glycanohydrolase, poly-[1,4-alpha-D-galacturonide] glycanohydrolase, polygalacturonase 1, polygalacturonase I, polygalacturonase II, polygalacturonase inhibiting protein 1, polygalacturonase p36, polygalacturonase p40, polygalacturonase-3, polygalacturonase-inhibitor-like, QRT2, QUARTET2, remanase, ScPgu1, SpPgu1
KEGG pathways: Pentose and glucuronate interconversions

Protein in Aspergillus niger: studied in [Lobarzewski 1985, Schejter 1988, Cervone 1987, Heinrichova 1981, Heinrichova 1977, Cooke 1976, Van Santen 1999, Leech 2000, Raab 1992, Rodriguez-Nogales 2005, Oelofse 2006, Woosley 2006a, Woosley 2006b, Tomassen 2007, Ferrari 2008, Farina 2009, Di 2009, Buga 2010a, Buga 2010b, Hendges 2011, Dushyantha 2014, Kant 2013]; galacturonase I and II [Deuel 1958]; pgaD (Q9P4W2) [Parenicova 2000]; RH5344 [Ruttkowski 1991]; pgaI (P26213), pgaII (P26214) (pgaI (P26213): isozyme PGI; pgaII (P26214): isozyme PGII) [Andre-Leroux 2009]; A0A0B4UL66 [Zhou 2015]
Natural substrates and products in Aspergillus niger: polygalacturonate + H2O -> oligogalacturonates [Andre-Leroux 2009]; pectin + H2O -> ? (citrus or apple pectin) [Dushyantha 2014]; the enzyme catalyzes the hydrolytic cleavage of the polygalacturonic acid chain [Kant 2013]
Substrates and products in Aspergillus niger: polygalacturonate + H2O -> oligogalacturonates [Lobarzewski 1985, Schejter 1988, Cervone 1987, Heinrichova 1981, Heinrichova 1977, Cooke 1976, Deuel 1958, Van Santen 1999, Leech 2000, Raab 1992, Ruttkowski 1991, Zhou 2015]; alpha-D-galacturonosyl-(1,4)-O-alpha-D-galacturonosyl-(1,4)-O-alpha-D-galacturonate + H2O -> digalacturonic acid + galacturonate [Heinrichova 1981, Heinrichova 1977, Deuel 1958, Parenicova 2000]; alpha-D-galacturonosyl-(1,4)-O-alpha-D-galacturonosyl-(1,4)-O-alpha-D-galacturonosyl-(1,4)-O-alpha-D-galacturonate + H2O -> alpha-D-galacturonosyl-(1,4)-O-alpha-D-galacturonosyl-(1,4)-O-alpha-D-galacturonate + D-galacturonate [Heinrichova 1981, Heinrichova 1977]; alpha-D-galacturonosyl-(1,4)-O-alpha-D-galacturonosyl-(1,4)-O-alpha-D-galacturonosyl-(1,4)-O-alpha-D-galacturonosyl-(1,4)-O-alpha-D-galacturonate + H2O -> alpha-D-galacturonosyl-(1,4)-O-alpha-D-galacturonosyl-(1,4)-O-alpha-D-galacturonate + alpha-D-galacturonosyl-(1,4)-O-alpha-D-galacturonate [Heinrichova 1981, Heinrichova 1977]; alpha-D-galacturonosyl-(1,4)-O-alpha-D-galacturonosyl-(1,4)-O-alpha-D-galacturonosyl-(1,4)-O-alpha-D-galacturonosyl-(1,4)-O-alpha-D-galacturonosyl-(1,4)-O-alpha-D-galacturonate + H2O -> alpha-D-galacturonosyl-(1,4)-O-alpha-D-galacturonosyl-(1,4)-O-alpha-D-galacturonosyl-(1,4)-O-alpha-D-galacturonosyl-(1,4)-O-alpha-D-galacturonate + alpha-D-galacturonosyl-(1,4)-O-alpha-D-galacturonosyl-(1,4)-O-alpha-D-galacturonate + alpha-D-galacturonosyl-(1,4)-O-alpha-D-galacturonate [Heinrichova 1981, Heinrichova 1977]; alpha-D-galacturonosyl-(1,4)-O-alpha-D-galacturonosyl-(1,4)-O-alpha-D-galacturonosyl-(1,4)-O-alpha-D-galacturonosyl-(1,4)-O-alpha-D-galacturonosyl-(1,4)-O-alpha-D-galacturonosyl-(1,4)-O-alpha-D-galacturonate + H2O -> ? [Heinrichova 1981]; pectin + H2O -> ? [Heinrichova 1981]; pectic acid + H2O -> galacturonic acid oligomers [Heinrichova 1977]; alpha-D-galacturonosyl-(1,4)-O-alpha-D-galacturonate + H2O -> D-galacturonic acid [Deuel 1958, Parenicova 2000]; galacturonosyl-galactonic acid + H2O -> ? [Deuel 1958]; methyl digalacturonoside + H2O -> ? [Deuel 1958]; polygalacturonate + H2O -> oligogalacturonates (polygalacturonate is not the optimal substrate) [Parenicova 2000]; both N- and O-glycosylated. Recombinant PGC is modified by N-linked glycans. Asn220 is the site of glycosylation. Monosaccharide in PGC is entirely mannose [Woosley 2006a]; N- and O-glycosylated. N-linked glycosylation at Asn214, but O-linked glycosylation at any serine or threonine residue. N-linked glycan attached at PGA Asn214 contains a high-mannose structure of GlcNAc2Man4-9 [Woosley 2006b]
Substrates and products in Aspergillus niger: pectin + H2O -> galacturonic acid oligomers [Tomassen 2007]; polygalacturonic acid + H2O -> ? [Tomassen 2007]; homogalacturonan + H2O -> oligogalacturonide [Ferrari 2008]; pectin + H2O -> ? (endopolygalacturonases hydrolyse the 1-4 linkages between two alpha-D-galacturonic acids of the smooth homogalacturonan regions of pectin) [Andre-Leroux 2009]; pectin + H2O -> ? (endopolygalacturonases hydrolyse the 1-4 linkages between two alpha-D-galacturonic acids of the smooth homogalacturonan regions of pectin. Isozyme PGI is not only the most potent but also the most tolerant enzyme to hydrolyse acetylated pectin) [Andre-Leroux 2009]; amylopectin + H2O -> ? [Kant 2013]; dextrose agar + H2O -> ? (potato dextrose agar, low activity) [Kant 2013]; pectin + H2O -> ? (citrus or apple pectin) [Kant 2013]; polygalacturonic acid + H2O -> galacturonic acid [Kant 2013]; pectin + H2O -> galacturonic acid + digalacturonic acid + trigalacturonic acid [Zhou 2015]
Metals and ions in Aspergillus niger: Cu2+ (activates) [Kant 2013]; Mg2+ (activates) [Kant 2013]; Ca2+ (about 125% activity at 1 mM) [Zhou 2015]; Cu2+ (about 123% activity at 1 mM) [Zhou 2015]; Fe2+ (about 115% activity at 1 mM) [Zhou 2015]; K+ (about 115% activity at 1 mM) [Zhou 2015]; Li+ (about 110% activity at 1 mM) [Zhou 2015]; Mg2+ (about 120% activity at 1 mM) [Zhou 2015]; Na+ (about 120% activity at 1 mM) [Zhou 2015]; Zn2+ (about 115% activity at 1 mM) [Zhou 2015]
Activators (+) in Aspergillus niger: apple or peach lipid transfer proteins significantly increase PG activity (more than 2fold) and heat stability [Tomassen 2007]
Inhibitors (-) in Aspergillus niger: polygalacturonase-inhibiting protein (from Phaseolus vulgaris, purification of the inhibitor from hypocotyl) [Cervone 1987]; diethyl dicarbonate (at pH 6, only enzyme form E2 is protected from inhibition by 2% w/v polygalacturonate) [Cooke 1976]; polygalacturonase-inhibiting protein (crystallographic analysis of the inhibitor) [Leech 2000]; apple fruit extract inhibits enzyme activity, enzyme expressed in transgenic tobacco and purified is not inhibited by apple polygalacturonase inhibiting protein 1 [Oelofse 2006]; auxin (either in tobacco PG or wild-type plants treated with oligogalacturonides, resistance to fungal infection is suppressed by exogenous auxin, whereas sensitivity to auxin of PG plants is reduced in different bioassays. Altered auxin sensitivity in PG plants may be due to an increased accumulation of oligogalacturonides and subsequent antagonism of auxin action) [Ferrari 2008]; the resistant phenotype is not exhibited by transgenic tobacco plants expressing both PG and its inhibitor PvPGIP2 or by Arabidopsis plants expressing a mutagenized and inactive AnPGII (PG201) [Ferrari 2008]; protein PPGIP2 (polygalacturonase-inhibiting protein 2 from Phaseolus vulgaris, is an efficient inhibitor of fungal polygalacturonases. Overall sequence conservation of PGIP2 and minor variation at specific sites is necessary for high-affinity recognition of different fungal polygalacturonases) [Farina 2009]; polygalacturonase-inhibiting protein 1 of Chorispora bungeana [Di 2009]; Al3+ [Kant 2013]; ascorbic acid [Kant 2013]; Ca2+ [Kant 2013]; chlorogenic acid [Kant 2013]; Cinnamic acid [Kant 2013]; Fe2+ [Kant 2013]; ferulic acid [Kant 2013]; K+ [Kant 2013]; L-cystine [Kant 2013]; Mercuric chloride [Kant 2013]; Mn2+ [Kant 2013]; inhibitory potency in descending order cinnamic acid, ferulic acid, p-coumaric acid, salicylic acid, and chlorgenic acid [Kant 2013]; p-coumaric acid [Kant 2013]; salicylic acid [Kant 2013]; Zn2+ [Kant 2013]; Ba2+ (about 92% residual activity at 1 mM) [Zhou 2015]; Co2+ (about 75% residual activity at 1 mM) [Zhou 2015]; Mn2+ (about 55% residual activity at 1 mM) [Zhou 2015]; Ni2+ (about 82% residual activity at 1 mM) [Zhou 2015]; Pb2+ (about 38% residual activity at 1 mM) [Zhou 2015]
KM in Aspergillus niger: 0.34 mM for polygalacturonic acid [Heinrichova 1981]; 0.7 mM for alpha-D-galacturonosyl-(1,4)-O-alpha-D-galacturonosyl-(1,4)-O-alpha-D-galacturonosyl-(1,4)-O-alpha-D-galacturonosyl-(1,4)-O-alpha-D-galacturonosyl-(1,4)-O-alpha-D-galacturonate [Heinrichova 1981]; 0.89 mM for alpha-D-galacturonosyl-(1,4)-O-alpha-D-galacturonosyl-(1,4)-O-alpha-D-galacturonosyl-(1,4)-O-alpha-D-galacturonosyl-(1,4)-O-alpha-D-galacturonate [Heinrichova 1981]; 1.82 mM for alpha-D-galacturonosyl-(1,4)-O-alpha-D-galacturonosyl-(1,4)-O-alpha-D-galacturonosyl-(1,4)-O-alpha-D-galacturonate [Heinrichova 1981]; 3.67 mM for alpha-D-galacturonosyl-(1,4)-O-alpha-D-galacturonosyl-(1,4)-O-alpha-D-galacturonate [Heinrichova 1981]; 0.0196 mM for pectate [Heinrichova 1977]; 1.85 mM for alpha-D-galacturonosyl-(1,4)-O-alpha-D-galacturonosyl-(1,4)-O-alpha-D-galacturonosyl-(1,4)-O-alpha-D-galacturonosyl-(1,4)-O-alpha-D-galacturonate [Heinrichova 1977]; 3.31 mM for alpha-D-galacturonosyl-(1,4)-O-alpha-D-galacturonosyl-(1,4)-O-alpha-D-galacturonosyl-(1,4)-O-alpha-D-galacturonate [Heinrichova 1977]; 12.5 mM for alpha-D-galacturonosyl-(1,4)-O-alpha-D-galacturonosyl-(1,4)-O-alpha-D-galacturonate [Heinrichova 1977]; 0.155 mM for Pectin (pH 4.5, 50°C) [Dushyantha 2014]; 0.083 mg/ml with polygalacturonic acid at pH 4.8, 45°C [Kant 2013]
Specific activity in Aspergillus niger: 75.4 µmol/min/mg [Heinrichova 1977]; 43.9 µmol/min/mg (enzyme form E2) [Cooke 1976]; 80.8 µmol/min/mg (enzyme form E1) [Cooke 1976]; 246 µmol/min/mg (partially purified enzyme, pH 4.5, 40°C) [Buga 2010a, Buga 2010b]; 83.06 µmol/min/mg (partially purified enzyme, pH 4.5, 50°C) [Dushyantha 2014]; 54.3 µmol/min/mg (determined as micromol/ml/mg protein, purified enzyme, pH 4.8, 45°C, substrate polygalacturonic acid) [Kant 2013]
Source tissue in Aspergillus niger: commercial preparation (Pectinex ultra) [Heinrichova 1981]; commercial preparation (commercial preparation of Koch-Light Ltd. Colnbrook, England) [Heinrichova 1977]; commercial preparation (commercial preparation pectinol) [Cooke 1976]; leaf [Ferrari 2008]; mycelium (solid-state fermentation in double-surface bioreactor, fermentation method optimization, overview) [Hendges 2011]
Post-translational modification in Aspergillus niger: glycoprotein (at least two polypeptide chains with different glycosylation patterns. The component with the higher electrophoretic mobility is a high mannose or hybrid-type glycoprotein. The other component may contain O-glycosidically linked mannose, N-acetylglucosamine or glucose) [Raab 1992]
Variants in Aspergillus niger: D180E (0.01% of wild type activity, Km-values change minimally) [Van Santen 1999]; D180N (0.08% of wild type activity, Km-values change minimally) [Van Santen 1999]; D201E (0.01% of wild type activity, Km-values change minimally) [Van Santen 1999]; D201N (0.01% of wild type activity, Km-values change minimally) [Van Santen 1999]; D202E (0.6% of wild type activity, Km-values change minimally) [Van Santen 1999]; D202N (0.01% of wild type activity, Km-values change minimally) [Van Santen 1999]; H223A (enzyme has only 0.5% of wild type activity, no effect of Km-value) [Van Santen 1999]; K258N (0.8% of wild type activity, 10fold decrease in Km-values) [Van Santen 1999]; R256N (14% of wild type activity, 10fold decrease in Km-values) [Van Santen 1999]; D201N (inactive, point mutation in the catalytic site that causes complete loss of enzymatic activity) [Ferrari 2008]; N178D (has an activity approximately 20fold lower than the native Aspergillus niger PGII) [Ferrari 2008]; amino acids S191/D240 of PGI are unique in binding the pectin backbone and are possibly crucial for its specificity. D240 and R96 of PGI work as crampons to favour the sliding of the substrate [Andre-Leroux 2009]; amino acids S234/S91 of PGII are unique in binding the pectin backbone and are possibly crucial for its specificity [Andre-Leroux 2009]; immobilization of the partially purified native enzyme, the sodium alginate immobilized polygalacturonase exhibits more stability to changes in pH than the temperature. Activity of the immobilized polygalacturonase is reduced to 34.56% and 14.81% of the initial activity after the second and third catalytic cycles, respectively, half-life is 10 min at pH 4.5, 40°C [Buga 2010a]
Subunits in Aspergillus niger: x * 50788, calculation from nucleotide sequence [Parenicova 2000]; x * 35000, SDS-PAGE [Buga 2010a, Buga 2010b]; x * 37000, SDS-PAGE [Dushyantha 2014]; heterodimer (1 * 34000 + 1 * 69000, SDS-PAGE) [Kant 2013]; x * 45000, SDS-PAGE [Zhou 2015]; x * 38800, calculated from amino acid sequence [Zhou 2015]
Molecular weight in Aspergillus niger: 46000 Da (gel filtration) [Heinrichova 1977]; 50788 Da (x * 50788, calculation from nucleotide sequence) [Parenicova 2000]; 39600 Da (MALDI-TOF MS) [Woosley 2006a]; 36000 Da (MALDI-TOF MS, PGA lacking N-glycan modification) [Woosley 2006b]; 36200 Da (MALDI-TOF MS, deglycosylated PGA) [Woosley 2006b]; 37230 Da (MALDI-TOF MS, recombinant PGA) [Woosley 2006b]; 35000 Da (x * 35000, SDS-PAGE) [Buga 2010a, Buga 2010b]; 37000 Da (x * 37000, SDS-PAGE) [Dushyantha 2014]; 34000 Da (1 * 34000 + 1 * 69000, SDS-PAGE) [Kant 2013]; 69000 Da (1 * 34000 + 1 * 69000, SDS-PAGE) [Kant 2013]; 106000 Da (native PAGE) [Kant 2013]
pH optimum in Aspergillus niger: 4.9 [Heinrichova 1981]; 5 [Heinrichova 1977, Zhou 2015]; 4.2 [Parenicova 2000]; 4.5 [Buga 2010a, Buga 2010b, Dushyantha 2014]; 4.8 [Kant 2013]
pH range in Aspergillus niger: 3.5-6 (pH 3.5: about 30% of maximal activity, pH 6.0: about 30% of maximal activity) [Heinrichova 1977]; 2.4-5.2 (more than 30% of maximal activity from pH 2.4 to 5.2) [Parenicova 2000]; 3.5-6.5 (over 50% of maximal acitivity at pH 3.5-6.0, 32% at pH 6.5) [Kant 2013]; 3-6 (more than 60% activity between pH 3.0 and 6.0) [Zhou 2015]
Temperature optimum in Aspergillus niger: 40 °C [Heinrichova 1981, Buga 2010a, Buga 2010b]; 40-45 °C [Heinrichova 1977]; 50 °C [Hendges 2011, Dushyantha 2014, Zhou 2015]; 45 °C [Kant 2013]
Temperature range in Aspergillus niger: 20-70 °C (activity range, profile, overview. 55% of maximal activity at 20°C, 70% at 70°C) [Hendges 2011]; 30-60 °C (more than 60% activity between 30 and 60°C) [Zhou 2015]
pH stability in Aspergillus niger: 2.8 (2 h, about 60% loss of activity) [Heinrichova 1977]; 3.5 (2 h, about 25% loss of activity) [Heinrichova 1977]; 5 (2 h, stable) [Heinrichova 1977]; 6 (2 h, about 10% loss of activity) [Heinrichova 1977]; 7 (2 h, about 40% loss of activity) [Heinrichova 1977]; 8 (2 h, about 70% loss of activity) [Heinrichova 1977]; 4-5.5 (purified enzyme, 1 h, stable at) [Kant 2013]; 3-6 (the enzyme shows good stability within the pH range of 3.0-6.0 for different incubation times and over 65% of activity is retained) [Zhou 2015]
Thermal stability in Aspergillus niger: 20-40 °C (stable up to, 90-100% activity remaining after 120 min) [Hendges 2011]; 50 °C (50% activity remaining after 120 min) [Hendges 2011]; 60-70 °C (inactivation within 12 min) [Hendges 2011]; 4 °C (purified enzyme, half-life is 104 h) [Kant 2013]; 25 °C (purified enzyme, half-life is 3 h) [Kant 2013]; 35-70 °C (the enzyme retains more than 50% of its activity after incubation at 35-70°C for 60 min, but no activity remains after incubation at 70°C for 2 h) [Zhou 2015]
Stability in Aspergillus niger: operational stability of a membrane reactor with pectinases [Rodriguez-Nogales 2005]
Cloning in Aspergillus niger: highly conserved region in the C-terminal region of the enzyme probably comprising the elements of substrate binding and the catalytic centre [Ruttkowski 1991]; homologously overexpressed [Woosley 2006a, Woosley 2006b]; generation of transgenic Arabidopsis thaliana Ws and Nicotiana tabacum Petit Havana-SR1 plants expressing PG with the point mutation N178D. Arabidopsis line PG201 expressing PGII with the point mutation D201N [Ferrari 2008]; expressed in Saccharomyces cerevisiae strain EBY100 [Zhou 2015]
Purification in Aspergillus niger: affinity chromatography using polygalacturonic acid as ligand. Good results with silanized porous glass or keratin coated silica gel supports [Lobarzewski 1985]; by thiol chromatography [Woosley 2006a]; to homogeneity [Farina 2009]; native enzyme 9fold by ultrafiltration, ammonium sulfate fractionation, ion exchange chromatography, and gel filtration [Buga 2010a, Buga 2010b]; native enzyme partially 7fold by gel filtration [Dushyantha 2014]; native enzyme 6.5fold by ethanol precipitation and gel filtration to homogeneity [Kant 2013]; ammonium sulfate precipitation and ENrich SEC 650 gel filtration [Zhou 2015]
Application in Aspergillus niger: agriculture (PG plants exhibit enhanced resistance to the necrotrophic fungal pathogen Botrytis cinerea and to the virulent bacterial pathogen Pseudomonas syringae and have constitutively activated defense responses by releasing oligogalacturonides) [Ferrari 2008]; food industry (polygalacturonases are pectin substances degrading enzymes, that are widely used in juice and fruit beverages for quality improvement) [Dushyantha 2014]; food industry (the enzyme is used for guava juice extraction and clarification. The recovery of juice of enzymatically treated pulp increases from 6% to 23%. Addition of purified enzyme increases the%T650 from 2.5 to 20.4 and °Brix from 1.9 to 4.8. The pH of the enzyme treated juice decreases from 4.5 to 3.02) [Kant 2013]
Names used in Aspergillus niger: polygalacturonase inhibiting protein 1 [Oelofse 2006]; endo-polygalacturonase C [Woosley 2006a]; PGC [Woosley 2006a]; endo-polygalacturonase A [Woosley 2006b]; PGA [Woosley 2006b]; PGII [Ferrari 2008, Andre-Leroux 2009]; endoPG [Andre-Leroux 2009]; endopolygalacturonase [Andre-Leroux 2009]; PGI [Andre-Leroux 2009]; PGI (isozyme) [Andre-Leroux 2009]; PGII (isozyme) [Andre-Leroux 2009]; poly [1, 4-alpha-D-galacturonide] glycano-hydrolase [Andre-Leroux 2009]; endo-polygalacturonase [Farina 2009, Hendges 2011, Zhou 2015]; endo PG [Buga 2010a, Buga 2010b]; endo-PG [Hendges 2011]; endo-pgaA [Zhou 2015]

Protein in Chondrostereum purpureum: studied in [Miyairi 1985, Shimizu 2004, Shimizu 2005, Ogawa 2009b, Ogawa 2010]; cppg1 (P79074) [Hamada 2015]
Natural substrates and products in Chondrostereum purpureum: the enzyme is a factor inducing silver-leaf symptoms on apple trees [Miyairi 1985]; polygalacturonate + H2O -> oligogalacturonates [Ogawa 2010]
Substrates and products in Chondrostereum purpureum: alpha-D-galacturonosyl-(1,4)-O-alpha-D-galacturonosyl-(1,4)-O-alpha-D-galacturonate + H2O -> digalacturonic acid + galacturonate [Miyairi 1985]; alpha-D-galacturonosyl-(1,4)-O-alpha-D-galacturonosyl-(1,4)-O-alpha-D-galacturonosyl-(1,4)-O-alpha-D-galacturonate + H2O -> alpha-D-galacturonosyl-(1,4)-O-alpha-D-galacturonosyl-(1,4)-O-alpha-D-galacturonate + D-galacturonate [Miyairi 1985]; pectic acid + H2O -> galacturonic acid oligomers [Miyairi 1985]; polygalacturonate + H2O -> oligogalacturonates [Miyairi 1985, Hamada 2015]; polygalacturonic acid + H2O -> ? (random hydrolysis of the alpha-1,4 glycosidic linkages) [Shimizu 2005]; polygalacturonic acid + H2O -> ? [Ogawa 2009b]; alpha-D-galacturonosyl-(1,4)-O-alpha-D-galacturonosyl-(1,4)-O-alpha-D-galacturonosyl-(1,4)-O-alpha-D-galacturonate + H2O -> alpha-D-galacturonosyl-(1,4)-O-alpha-D-galacturonosyl-(1,4)-D-galacturonate + D-galacturonate [Ogawa 2010]; pectin + H2O -> ? [Hamada 2015]
Metals and ions in Chondrostereum purpureum: Na+ (50 mM, stimulates) [Miyairi 1985]
Activators (+) in Chondrostereum purpureum: recombinant EndoPG Is are randomly glycosylated at four N-glycosylation sites [Ogawa 2009b]
Inhibitors (-) in Chondrostereum purpureum: Ba2+ [Miyairi 1985]; Cd2+ [Miyairi 1985]; Hg2+ (0.5 mM, complete inhibition) [Miyairi 1985]; Sn2+ [Miyairi 1985]; Sr2+ [Miyairi 1985]
kcat in Chondrostereum purpureum: 12.4 s-1 for Pectin (pro-enzyme, at pH 4.5 and 30°C) [Hamada 2015]; 20.2 s-1 for Pectin (pro-enzyme, at pH 4.0 and 30°C) [Hamada 2015]; 230 s-1 for Pectin (mature enzyme, at pH 4.5 and 30°C) [Hamada 2015]; 334 s-1 for Polygalacturonate (pro-enzyme, at pH 4.5 and 30°C) [Hamada 2015]; 996 s-1 for Polygalacturonate (mature enzyme, at pH 4.5 and 30°C) [Hamada 2015]; 1670 s-1 for Polygalacturonate (pro-enzyme, at pH 4.0 and 30°C) [Hamada 2015]
Specific activity in Chondrostereum purpureum: 560 µmol/min/mg [Miyairi 1985]; 442 µmol/min/mg [Shimizu 2005]; 13.7 µmol/min/mg (culture supernatant of EndoPG I) [Ogawa 2009b]; 307 µmol/min/mg (22.4fold purified recombinant EndoPG I with four sugar chains) [Ogawa 2009b]; 408 µmol/min/mg (29.8fold purified recombinant EndoPG I with one sugar chain) [Ogawa 2009b]; 418 µmol/min/mg (30.5fold purified recombinant EndoPG I with three sugar chains) [Ogawa 2009b]; 447 µmol/min/mg (32.6fold purified recombinant EndoPG I with two sugar chains) [Ogawa 2009b]; 2.33 µmol/min/mg (crude extract, at pH 4.5 and 30°C) [Hamada 2015]; 435 µmol/min/mg (after 187fold purification, at pH 4.5 and 30°C) [Hamada 2015]
Expression in Chondrostereum purpureum: down-regulated (the C-terminal region (pro-sequence) of the pro-form of EndoPG I is responsible for the inactivation of polygalacturonan activity) [Ogawa 2010]
Localisation in Chondrostereum purpureum: expression in Escherichia coli strain Origami (DE3) provides a soluble and active enzyme with proper disulfide bond formation, the enzyme expressed in BL21 is localized in inclusion bodies [Shimizu 2005]
Post-translational modification in Chondrostereum purpureum: glycoprotein (recombinant EndoPG is with differing numbers of sugar chains (1-4), purified by ammonium sulfate precipitation and cation exchange chromatography, between 22.4-32.6fold) [Ogawa 2009b]
Variants in Chondrostereum purpureum: A365P (the mutant shows about 70% of wild type activity) [Hamada 2015]; D395N (the mutant shows about 10% of wild type activity) [Hamada 2015]; E364Q (the mutant shows about 20% of wild type activity) [Hamada 2015]; E364Q/E366Q (the mutant shows about 60% of wild type activity) [Hamada 2015]; H150A (the mutant shows about 20% of wild type activity) [Hamada 2015]; H195A (inactive) [Hamada 2015]; H98A (inactive) [Hamada 2015]; K205A (inactive) [Hamada 2015]; K228A (inactive) [Hamada 2015]; K253A (the mutant shows about 50% of wild type activity) [Hamada 2015]; K318A (inactive) [Hamada 2015]; K88A (the mutant shows about 1% of wild type activity) [Hamada 2015]; P339A (the mutant shows about 5% of wild type activity) [Hamada 2015]; P348A (the mutant shows about 80% of wild type activity) [Hamada 2015]; P352A (the mutant shows about 35% of wild type activity) [Hamada 2015]; P355A (the mutant shows about 30% of wild type activity) [Hamada 2015]; P358A (the mutant shows about 7% of wild type activity) [Hamada 2015]; R220A (the mutant shows about 10% of wild type activity) [Hamada 2015]; R226A (inactive) [Hamada 2015]
Subunits in Chondrostereum purpureum: monomer (1 * 41000, SDS-PAGE) [Miyairi 1985]; x * 34632, ESI-MS [Shimizu 2005]; x * 34751, calculated from sequence [Shimizu 2005]; x * 45000, SDS-PAGE [Hamada 2015]
Molecular weight in Chondrostereum purpureum: 40000 Da (gel filtration) [Miyairi 1985]; 41000 Da (1 * 41000, SDS-PAGE) [Miyairi 1985]; 44000 Da (equilibrium sedimentation) [Miyairi 1985]; 34632 Da (x * 34632, ESI-MS) [Shimizu 2005]; 34751 Da (x * 34751, calculated from sequence) [Shimizu 2005]; 36430-36750 Da (MALDI-TOF-MS analysis) [Ogawa 2009b]
pH optimum in Chondrostereum purpureum: 3.5 (hydrolysis of trigalacturonic acid) [Miyairi 1985]; 4 (hydrolysis of tetragalacturonic acid) [Miyairi 1985]; 4.5 (hydrolysis of pectic acid) [Miyairi 1985]; 4 [Hamada 2015]
Temperature optimum in Chondrostereum purpureum: 70 °C [Miyairi 1985]; 60 °C [Hamada 2015]
Temperature range in Chondrostereum purpureum: 40-90 °C (40°C: about 40% of maximal activity, 90°C: about 35% of maximal activity) [Miyairi 1985]; 40-80 °C (about 35% activity at 40°C, about 75% activity at 50°C, 100% activity at 60°C, about 60% activity at 70°C, about 45% activity at 80°C) [Hamada 2015]
pH stability in Chondrostereum purpureum: 4-9 (30 min, stable up to 70°C) [Miyairi 1985]; 3-7 (the enzyme activity remains stable after 16 h between pH 3.0 and 7.0) [Hamada 2015]
Thermal stability in Chondrostereum purpureum: 70 °C (30 min, stable up to) [Miyairi 1985]; 75 °C (rapid inactivation) [Miyairi 1985]; 30-60 °C (the enzyme activity remains stable (more than 90% activity) after 30 min between 30 and 60°C) [Hamada 2015]
Crystal structure in Chondrostereum purpureum: hanging-drop vapor diffusion method, deglycosylated enzyme, crystals belong to the space group P1, with unit-cell parameters a = 37.26 A, b = 46.34 A, c = 52.05 A, alpha = 67.17 °, beta = 72.44°, gamma = 68.9° [Shimizu 2004]; hanging-drop vapor diffusion method at 20°C, pH 5.0 [Shimizu 2005]
Cloning in Chondrostereum purpureum: expression in Escherichia coli strain Origami (DE3) provides a soluble and active enzyme with proper disulfide bond formation, the enzyme expressed in BL21 is localized in inclusion bodies [Shimizu 2005]; ligated into vector pPICZalpha A, transformed into competent cells of Escherichia coli JM109. Expressed in Pichia pastoris GS115 strain [Ogawa 2009b]; the pro-form of polygalacturonan I is expressed in Escherichia coli Origami (DE3) cells [Ogawa 2010]; expressed in Escherichia coli Rosetta-gami 2 cells [Hamada 2015]
Purification in Chondrostereum purpureum: Ni-NTA column chromatography, gel filtration [Ogawa 2010]; Ni-NTA column chromatography and DE52-cellulose column chromatography [Hamada 2015]
Names used in Chondrostereum purpureum: EndoPG I [Shimizu 2004, Shimizu 2005, Ogawa 2009b, Ogawa 2010, Hamada 2015]; endopolygalacturonase [Shimizu 2005]; endopolygalacturonase I [Ogawa 2009b, Ogawa 2010, Hamada 2015]

References:
[Lobarzewski 1985] Lobarzewski, J.; Fiedurek, J.; Ginalska, G.; Wolski, T. New matrices for the purification of pectinases by affinity chromatography (1985), Biochem. Biophys. Res. Commun., 131, 666-674.
[Schejter 1988] Schejter, A.; Marcus, L. Isozymes of pectinesterase and polygalacturonase from Botrytis cinerea Pers. (1988), Methods Enzymol., 161, 366-373.
[Cervone 1987] Cervone, F.; de Lorenzo, G.; Degra, L.; Salvi, G.; Bergami, M. Purification and characterization of a polygalacturonase-inhibiting protein from Phaseolus vulgaris L. (1987), Plant Physiol., 85, 631-637.
[Miyairi 1985] Miyairi, K.; Okuno, T.; Sawai, K. Purification and properties of endopolygalacturonase I from Stereum purpureum, a factor inducing silver-leaf symptoms on apple trees (1985), Agric. Biol. Chem., 49, 111-118.
[Heinrichova 1981] Heinrichova, K.; Dzurova, M. Purification, characterization and mode of effect of another endo-D-galacturonase from Aspergillus niger (1981), Collect. Czech. Chem. Commun., 46, 3145-3156.
[Heinrichova 1977] Heinrichova, K.; Rexova-Benkova, L. Purification and characterization of another D-galacturonase from Aspergillus niger (1977), Collect. Czech. Chem. Commun., 42, 2569-2576.
[Cooke 1976] Cooke, R.D.; Ferber, C.E.M.; Kanagasabapathy, L. Purification and characterisation of polygalacturonases from a commercial Aspergillus niger preparation (1976), Biochim. Biophys. Acta, 452, 440-451.
[Deuel 1958] Deuel, H.; Stutz, E. Pectic substances and pectic enzymes (1958), Adv. Enzymol. Relat. Subj. Biochem., 20, 341-382.
[Van Santen 1999] Van Santen, Y.; Benen, J.A.E.; Schroer, K.H.; Kalk, K.H.; Armand, S.; Visser, J.; Dijkstra, B.W. 1.68-A crystal structure of endopolygalacturonase II from Aspergillus niger and identification of active site residues by site-directed mutagenesis (1999), J. Biol. Chem., 274, 30474-30480.
[Parenicova 2000] Parenicova, L.; Kester, H.C.M.; Benen, J.A.E.; Visser, J. Characterization of a novel endopolygalacturonase from Aspergillus niger with unique kinetic properties (2000), FEBS Lett., 467, 333-336.
[Leech 2000] Leech, A.; Mattei, B.; Federici, L.; de Lorenzo, G.; Hemmings, A.M. Preliminary X-ray crystallographic analysis of a plant defence protein, the polygalacturonase-inhibiting protein from Phaseolus vulgaris (2000), Acta Crystallogr. Sect. D, 56, 98-100.
[Raab 1992] Raab, B. Characterization of endopolygalacturonase (EC 3.2.1.15) from Aspergillus niger as glycoprotein by electrophoretic methods and lectin affino-blotting (1992), Electrophoresis, 13, 807-808.
[Ruttkowski 1991] Ruttkowski, E.; Khanh, N.Q.; Wientjes, F.J.; Gottschalk, M. Characterization of a polygalacturonase gene of Aspergillus niger RH5344 (1991), Mol. Microbiol., 5, 1353-1361.
[Shimizu 2004] Shimizu, T.; Nakatsu, T.; Miyairi, K.; Okuno, T.; Kato, H. Reaction mechanism based on X-ray crystallography at atomic resolution of endopolygalacturonase I from fungus Stereum purpureum (2004), J. Appl. Glycosci., 51, 161-167.
[Rodriguez-Nogales 2005] Rodriguez-Nogales, J.N.; Ortega, N.; perez-mateos, M.; Busto, M.D. Operational stability and kinetic study of a membrane reactor with pectinases from Aspergillus niger (2005), J. Food Sci., 70, E104-E108.
[Oelofse 2006] Oelofse, D.; Dubery, I.A.; Meyer, R.; et.al. Apple polygalacturonase inhibiting protein 1 expressed in transgenic tobacco inhibits polygalacturonases from fungal pathogens of apple and the anthracnose pathogen of lupins (2006), Phytochemistry, 67, 255-263.
[Shimizu 2005] Shimizu, T.; Shibata, H.; Araya, T.; Nakatsu, T.; Miyairi, K.; Okuno, T.; Kato, H. Expression, purification, and crystallization of endopolygalacturonase from a pathogenic fungus, Stereum purpureum, in Escherichia coli (2005), Protein Expr. Purif., 44, 130-135.
[Woosley 2006a] Woosley, B.; Xie, M.; Wells, L.; Orlando, R.; Garrison, D.; King, D.; Bergmann, C. Comprehensive glycan analysis of recombinant Aspergillus niger endo-polygalacturonase C (2006), Anal. Biochem., 354, 43-53.
[Woosley 2006b] Woosley, B.D.; Kim, Y.H.; Kumar Kolli, V.S.; Wells, L.; King, D.; Poe, R.; Orlando, R.; Bergmann, C. Glycan analysis of recombinant Aspergillus niger endo-polygalacturonase A (2006), Carbohydr. Res., 341, 2370-2378.
[Tomassen 2007] Tomassen, M.M.; Barrett, D.M.; van der Valk, H.C.; Woltering, E.J. Isolation and characterization of a tomato non-specific lipid transfer protein involved in polygalacturonase-mediated pectin degradation (2007), J. Exp. Bot., 58, 1151-1160.
[Ferrari 2008] Ferrari, S.; Galletti, R.; Pontiggia, D.; Manfredini, C.; Lionetti, V.; Bellincampi, D.; Cervone, F.; De Lorenzo, G. Transgenic expression of a fungal endo-polygalacturonase increases plant resistance to pathogens and reduces auxin sensitivity (2008), Plant Physiol., 146, 669-681.
[Andre-Leroux 2009] Andre-Leroux, G.; Tessier, D.; Bonnin, E. Endopolygalacturonases reveal molecular features for processivity pattern and tolerance towards acetylated pectin (2009), Biochim. Biophys. Acta, 1794, 5-13.
[Ogawa 2009b] Ogawa, S.; Shimizu, T.; Ohki, H.; Araya, T.; Okuno, T.; Miyairi, K. Expression, purification, and analyses of glycosylation and disulfide bonds of Stereum purpureum endopolygalacturonase I in Pichia pastoris (2009), Protein Expr. Purif., 65, 15-22.
[Farina 2009] Farina, A.; Rocchi, V.; Janni, M.; Benedettelli, S.; De Lorenzo, G.; DOvidio, R. The bean polygalacturonase-inhibiting protein 2 (PvPGIP2) is highly conserved in common bean (Phaseolus vulgaris L.) germplasm and related species (2009), Theor. Appl. Genet., 118, 1371-1379.
[Ogawa 2010] Ogawa, S.; Shimizu, T.; Kimura, T.; Utoh, K.; Okuno, T.; Miyairi, K. The pro-form of Stereum purpureum endopolygalacturonase I is inactivated by a pro-sequence in the C-terminal region (2010), Biosci. Biotechnol. Biochem., 74, 558-562.
[Di 2009] Di, C.; Li, M.; Long, F.; Bai, M.; Liu, Y.; Zheng, X.; Xu, S.; Xiang, Y.; Sun, Z.; An, L. Molecular cloning, functional analysis and localization of a novel gene encoding polygalacturonase-inhibiting protein in Chorispora bungeana (2009), Planta, 231, 169-178.
[Buga 2010a] Buga, M.; Ibrahim, S.; Nok, A. Physico-chemical characteristics of immobilized polygalacturonase from Aspergillus niger (SA6) (2010), Afr. J. Biotechnol., 9, 8934-8943.
[Buga 2010b] Buga, M.; Ibrahim, S.; Nok, A. Partially purified polygalacturonase from Aspergillus niger (SA6) (2010), Afr. J. Biotechnol., 9, 8944-8954.
[Hendges 2011] Hendges, D.; Montanari, Q.; Malvessi, E.; Silveira, M. Production and characterization of endo-polygalacturonase from Aspergillus niger in solid-state fermentation in double-surface bioreactor (2011), Braz. Arch. Biol. Technol., 54, 253-258.
[Dushyantha 2014] Dushyantha, D.; Jagadeesh, K.; Krishnaraj, P.; Patil, C. Purification and kinetic studies of polygalacturonase from Aspergillus niger RBF96 (2014), J. Pure Appl. Microbiol., 8, 2389-2394.
[Kant 2013] Kant, S.; Vohra, A.; Gupta, R. Purification and physicochemical properties of polygalacturonase from Aspergillus niger MTCC 3323 (2013), Protein Expr. Purif., 87, 11-16.
[Hamada 2015] Hamada, S.; Toda, K.; Ogawa, S.; Kubota, K.; Miyairi, K. Characterization of the effects of C-terminal pro-sequence on self-inactivation of Stereum purpureum endopolygalacturonase I (2015), FEMS Microbiol. Lett., 362, fnv134 .
[Zhou 2015] Zhou, H.; Li, X.; Guo, M.; Xu, Q.; Cao, Y.; Qiao, D.; Cao, Y.; Xu, H. Secretory expression and characterization of an acidic endo-polygalacturonase gene from Aspergillus niger SC323 in Saccharomyces cerevisiae (2015), J. Microbiol. Biotechnol., 25, 999-1006 .